MNXR163649: UDP-alpha-D-glucuronate:dolichyl phosphate glucuronosyltransferase (configuration-inverting)

Reaction: UDP (MNXM1102128) + Archaeal dolichyl beta-D-glucuronosyl-(1->4)-alpha-D-glucosyl phosphate (MNXM741879) = UDP-alpha-D-glucuronate (MNXM1104890) + Archaeal dolichyl alpha-D-glucosyl phosphate (MNXM1372666)
Mass and charge balanced.
EC numbers: 2.4.1.356 (glucosyl-dolichyl phosphate glucuronosyltransferase)

The same reaction in each source database:
- KEGG R12100 (UDP-alpha-D-glucuronate:dolichyl phosphate glucuronosyltransferase (configuration-inverting)): UDP-glucuronate + Archaeal dolichyl alpha-D-glucosyl phosphate <=> UDP + Archaeal dolichyl beta-D-glucuronosyl-(1->4)-alpha-D-glucosyl phosphate
